armeniaspirol A, armeniaspirol B, armeniaspirol C biosynthetic gene cluster from Streptomyces armeniacus (MIBiG BGC0002022)

Organism: Streptomyces armeniacus (NCBI taxon 83291)
Biosynthetic class: PKS
Locus: MK321256.1
Annotation: completeness unknown, quality questionable.

Compounds
- armeniaspirol A: bioactivity: antibacterial
- armeniaspirol B: bioactivity: antibacterial
- armeniaspirol C: bioactivity: antibacterial

Genes, in cluster order
- AZY92014.1: hypothetical protein
- AZY92016.1: hypothetical protein
- AZY92017.1: hypothetical protein
- AZY92004.1: hypothetical protein
- AZY91991.1: hypothetical protein
- AZY91990.1: hypothetical protein. predicted role: biosynthetic, additional; domains Glycos_transf_2
- ams1 (AZY92003.1): putative two-component system sensor kinase. predicted role: regulatory
- ams2 (AZY92001.1): membrane antiporter. predicted role: transport
- ams3 (AZY92005.1): putative L-prolyl-PCP dehydrogenase. predicted role: biosynthetic, additional; domains Acyl-CoA_dh_N, Acyl-CoA_dh_M, Acyl-CoA_dh_1
- ams4 (AZY92000.1): proline adenylation protein. predicted role: biosynthetic, additional; amp-binding domain accepting proline (Homology); domain order AMP-binding
- ams5 (AZY91995.1): Ams5. predicted role: biosynthetic, additional
- ams6 (AZY91987.1): polyketide synthase. predicted role: biosynthetic; domain order PKS_KS(Hybrid-KS) - PKS_AT - PKS_PP - PKS_KS(Hybrid-KS) - PKS_AT - PKS_DH - PKS_KR - PKS_PP
- ams7 (AZY91989.1): polyketide synthase. predicted role: biosynthetic; domain order PKS_KS(Hybrid-KS) - PKS_AT - PP-binding - TD
- ams8 (AZY91993.1): Ams8. predicted role: biosynthetic, additional; domains DAO, Trp_halogenase
- ams9 (AZY91994.1): Ams9. predicted role: biosynthetic, additional; domains Trp_halogenase
- ams10 (AZY92020.1): putative flavin reductase. predicted role: biosynthetic, additional
- ams11 (AZY91992.1): putative fatty acyl-AMP ligase. predicted role: biosynthetic, additional; domain order CAL_domain
- ams12 (AZY92010.1): putative 3-oxoacyl-(acyl-carrier-protein) synthase III. predicted role: biosynthetic, additional; domains fabH
- ams13 (AZY91998.1): putative acyl-CoA carboxylase beta subunit. predicted role: biosynthetic, additional
- ams14 (AZY92022.1): putative acyl-CoA carboxylase epsilon subunit
- ams15 (AZY91999.1): spiro cyclase. predicted role: biosynthetic, additional
- ams16 (AZY92011.1): N-methyltransferase
- ams17 (AZY92007.1): putative transposase. predicted role: other
- ams18 (AZY92008.1): putative transposase. predicted role: other
- ams19 (AZY91988.1): polyketide synthase. predicted role: biosynthetic; domain order PKS_KS(Hybrid-KS) - PKS_AT - PKS_KR
- ams20 (AZY92015.1): putative type II thioesterase. predicted role: biosynthetic, additional; domain order Thioesterase
- ams21 (AZY92021.1): putative proline carrier protein
- ams22 (AZY92002.1): putative halogenase. predicted role: biosynthetic, additional; domains Trp_halogenase
- ams23 (AZY92012.1): putative 4'-phosphopantetheinyl transferase. predicted role: biosynthetic, additional; domain order ACPS
- ams24 (AZY91997.1): Ams24
- ams25 (AZY92013.1): putative transcriptional regulator. predicted role: regulatory
- ams26 (AZY92019.1): putative two-component system response regulator. predicted role: regulatory
- ams27 (AZY92009.1): Ams27
- ams28 (AZY92018.1): putative transcriptional regulator. predicted role: regulatory
- AZY91996.1: hypothetical protein. predicted role: biosynthetic, additional; domain order AMP-binding
- AZY92006.1: hypothetical protein

References: PMID 30556942